Pathway figure: Effect of FXR activation on triglyceride and cholesterol metabolism in the liver
Paper: Non-Alcoholic Fatty Liver Disease: The Bile Acid-Activated Farnesoid X Receptor as an Emerging Treatment Target. Michael Fuchs. J Lipids. 2012;2012:934396. PMC3236512, F2
Automatic matches of the figure's words to Homo sapiens gene names (unchecked): SCP2, ABCG8, ABCG5, PCSK9, APOA1, PON1, PPARA, HMGCR, APOB, LPL, VLDLR, LDLR, TG

Caption: Effect of FXR activation on triglyceride and cholesterol metabolism in the liver. FXR agonists result in a variety of responses modulating triglyceride (TG) and cholesterol metabolism. Activation of FXR inhibits triglyceride (TG)/fatty acid (FA) synthesis facilitated by suppressing sterol regulatory element-binding protein 1c (SREBP1c) via activation of short heterodimer partner (SHP). FXR controls assembly of very low-density lipoprotein (VLDL). FXR may increase the clearance of TG by stimulating lipoprotein lipase (LPL) activity as well as the hepatic uptake of remnants and low-density lipoprotein by inducing syndecan 1 (SDC1) and the VLDL receptor (VLDLR). FXR agonists may modulate LDL receptor activity via inhibition of proprotein convertase subtilisin/kexin 9 (PCSK9) and activate the reverse cholesterol transport pathway (RTC). FXR activation also impairs high-density lipoprotein (HDL) formation and suppresses cholesterol synthesis. apoA1, apoB, apoCII, apoCIII, apoAIV: apolipoprotein A1, B, CII, CIII, AIV; ANGTPL3: angiopoetin like 3; ABCG5/8: adenosine triphosphate binding cassette subfamily G member 5/8; CEH: cholesterylester hydrolase; HMGCR: 3-hydroxy-3-methylglutaryl coenzyme A reductase; MTP: microsomal triglyceride transfer protein; PON1: paraoxonase 1; SRBI: scavenger receptor B1; SCP2: sterol carrier protein 2.
